G6PC2
Organism: Homo sapiens
Identifier: Q9NQR9
Protein name: Glucose-6-phosphatase 2

Regulation collected from pathway and interaction resources:
1. Signalling regulators without a cited paper, each activates G6PC2: FOXO1 [Wang]
2. FOXA2 (Hepatocyte nuclear factor 3-beta) induces transcription of G6PC2 [ExTRI, Pavlidis2021; PMID 18753309, 18984742]
3. NEUROD1 (Neurogenic differentiation factor 1) induces transcription of G6PC2 [ExTRI, Pavlidis2021; PMID 12540293, 18753309]
4. PAX6 (Paired box protein Pax-6) induces transcription of G6PC2 [ExTRI, Pavlidis2021; PMID 15180990, 18753309]
5. PDX1 (Pancreas/duodenum homeobox protein 1) induces transcription of G6PC2 [ExTRI, Pavlidis2021; PMID 15180990, 18753309]
6. AR (Androgen receptor) regulates transcription of G6PC2 [HTRIdb; PMID 20610535]
7. E2F4 (Transcription factor E2F4) regulates transcription of G6PC2 [HTRIdb; PMID 17531812]
8. MAF (Transcription factor Maf) induces transcription of G6PC2 [Pavlidis2021; PMID 18753309]
9. MAFA (Transcription factor MafA) induces transcription of G6PC2 [ExTRI, Pavlidis2021; PMID 18753309]
10. USF1 (Upstream stimulatory factor 1) induces transcription of G6PC2 [GEREDB, Pavlidis2021, RegNetwork, TRED, DoRothEA confidence D; PMID 12540293]

Intercellular roles and location: intracellular, transmembrane